Organism: Streptococcus thermophilus (strain CNRZ 1066)

Member: Bifunctional protein GlmU, gene glmU (str0563), UniProt Q5M0U2, EC 2.7.7.23, 2.3.1.157
  alpha-D-glucosamine 1-phosphate + acetyl-CoA = N-acetyl-alpha-D-glucosamine 1-phosphate + CoA + H(+) [RHEA:13725]
  N-acetyl-alpha-D-glucosamine 1-phosphate + UTP + H(+) = UDP-N-acetyl-alpha-D-glucosamine + diphosphate [RHEA:13509]
  Cofactors: Mg(2+)
  Location: Cytoplasm
  Function: Catalyzes the last two sequential reactions in the de novo biosynthetic pathway for UDP-N-acetylglucosamine (UDP-GlcNAc). The C-terminal domain catalyzes the transfer of acetyl group from acetyl coenzyme A to glucosamine-1-phosphate (GlcN-1-P) to produce N-acetylglucosamine-1-phosphate (GlcNAc-1-P), which is converted into UDP-GlcNAc by the transfer of uridine 5-monophosphate (from uridine 5-triphosphate), a reaction catalyzed by the N-terminal domain.
  Evidence for the pathway: by sequence model

Pathway: LPS lipid A biosynthesis (bacterial outer membrane biogenesis) in Streptococcus thermophilus (strain CNRZ 1066).
